Relations of Homo sapiens MSTO2P in Comparative Toxicogenomics Database, through Pathway Commons

MSTO2P is affected by 17beta-estradiol [PMID 31614463]; aflatoxin B1 [PMID 27153756]; aristolochic acid A [PMID 33212167]; sodium arsenite [PMID 34032870]; sunitinib [PMID 31533062]; xylitol [PMID 32275922].